Regulated entity: tRNA(Pyl)
Type: small molecule
Organism: Homo sapiens
Identifier: CHEBI:15185

Curated causal relations that act on it:
1. RNA Polymerase III (complex: POLR3A, POLR1C, POLR3G, CRCP, POLR3D, POLR1D, POLR2E, POLR2H, POLR2K, POLR2F, POLR2L, POLR3C, POLR3F, POLR3E, POLR3B, POLR3K, POLR3H) up-regulates the quantity of tRNA(Pyl) (small molecule) by chemical modification.
  Evidence (PMID 27911719; Homo sapiens): RNAPIII is specialized for transcription of short, abundant nonprotein-coding RNA transcripts. In addition to all tRNAs, RNAPIII transcribes the 5S rRNA and other essential RNAs, including the U6 small nuclear RNA (snRNA), the snR52 small nucleolar RNA and the RNA components of the signal recognition particle (SRP1) and RNase P (RPR1)